Disease: pheochromocytoma
Species: Homo sapiens
Database: PhosphoSitePlus disease-associated sites

Proteins with other changes (1):
- RET (ret proto-oncogene): Y791-p mutation of site (double C634Y/Y791F mutant); PMID 20080836
